Regulator: SGV1
Species: Saccharomyces cerevisiae S288C
Database: Saccharomyces Genome Database
Regulator gene: YPR161C, cyclin-dependent serine/threonine protein kinase SGV1

Activated targets (1):
- RPO21 (YDL140C), DNA-directed RNA polymerase II core subunit RPO21
